Escherichia coli K-12 MG1655: enzymatic reactions outside pathways, EC 1.7

Source: EcoCyc

Reactions:
- nitrite + a reduced one electron carrier + H+ => nitric oxide + H2O + an oxidized electron acceptor (EC 1.7.99; RXN-23850)
   enzyme: nitrite reductase, encoded by ytfE (b4209); Km Fe2+ 88 µM; kcat Fe2+ 0.0161667 /s; evidence: experimental, PMID 35416044
- trimethylamine N-oxide + 2 reduced TorC protein + 3 H+ => trimethylamine + 2 oxidized TorC protein + H2O (EC 1.7.2.3; RXN-19618; location: periplasmic space (sensu Gram-negative Bacteria))
   enzyme: trimethylamine N-oxide reductase, encoded by torA (b0997); cofactors: bis(guanylyl molybdopterin cofactor); evidence: experimental, PMID 8639717, 11056172. Note: Kinetic parameters have been reported; activity was measured using the artificial electron donor, benzyl viologen [PMID 8639717] TMAO: Km 70µM; kcat 150.53 sec^-1 4-methylmorpholine N-oxide: Km 20µM; kcat 96.5 sec^-1
- trimethylamine N-oxide + 2 reduced TorY protein + 3 H+ => trimethylamine + 2 oxidized TorY protein + H2O (EC 1.7.2.3; RXN-19619; location: periplasmic space (sensu Gram-negative Bacteria))
   enzyme: trimethylamine N-oxide reductase, encoded by torZ (b1872); cofactors: a W/Mo-molybdopterin cofactor; inhibited by dimethyl sulfoxide reductase subunit A (competitive); evidence: experimental, PMID 11004177. Note: Kinetic parameters have been reported for the reduction of various N- and S-oxides; activity was measured using the artificial electron donor, benzyl viologen [PMID 11004177] TMAO: Km 1.44 mM; Vmax 166 M.sec^-1 4-methylmorpholine N-oxide: Km 1.4 mM; Vmax 166 M.sec^-1 biotin sulfoxide: Km 0.36 mM; Vmax 18 M.sec^-1 tetramethylene sulfoxide: Km 3.37 mM; Vmax 18 M.sec^-1 DL-methionine sulfoxide: Km 0.8 mM; Vmax 11.6 M.sec-1
- H+ + a reduced electron acceptor + hydroxylamine => ammonium + H2O + an oxidized electron acceptor (EC 1.7.99.1; HYDROXYLAMINE-REDUCTASE-RXN)
   enzyme: hydroxylamine reductase, encoded by hcp (b0873); cofactors: [2Fe-2S] iron-sulfur cluster, 4Fe-2O-2S-Cluster; activated by hydrogen cyanide; inhibited by oxygen; Km hydroxylamine 2500 µM; evidence: experimental, PMID 12374823
- a nitroaromatic compound + 2 NAD(P)H + 2 H+ => Hydroxylaminoaromatic-Compounds + 2 NAD(P)+ + H2O (EC 1.7.1; RXN-13853)
   enzyme: NAD(P)H nitroreductase, encoded by nfsB (b0578); cofactors: FMN; Km NADH 8 µM, 2-nitrofuran 450 µM, nitrofurantoin 190 µM, nitrofurazone 160 µM, nitrofurazone 150 µM; kcat NADPH 11.7 /s, NADH 11.5 /s, 2-nitrofuran 4.3 /s, nitrofurantoin 11.2 /s, nitrofurazone 10.7 /s, nitrofurazone 13.4 /s; evidence: experimental, PMID 338576, 9791100, 8947835, 12788749, 17350040, 15684426, 19580253, 19447228, 23795903, 8755909. Note: Kinetic parameters [PMID 15684426]   Km for NADH varies from 3-8 µM depending on nitro-substrate.   Km for nitrofurazone 160-170 µM.   Km for nitrofurantoin 160-190 µM.   Km for 2-nitrofuran 450-470 µM.   FAD can effectively substitute for FMN [PMID 8947835]. NfsB does not reduce 3-nitrotyrosine [PMID 10832075].
- 2 H+ + methyl red + 2 NADH => anthranilate + N,N'-dimethyl-p-phenylenediamine + 2 NAD+ (EC 1.7.1.17; RXN0-5375)
   enzyme: FMN dependent NADH-azoreductase, encoded by azoR (b1412); cofactors: FMN; Km NADH 31.6 µM, methyl red 17.9 µM; evidence: experimental, PMID 11583992, 18337254, 23713585, 23795903. Note: FAD can substitute for FMN, but yielding lower catalytic activity. The enzyme is specific for NADH [PMID 11583992].
- 2 H+ + GMP + NADPH => ammonium + IMP + NADP+ (EC 1.7.1.7; GMP-REDUCT-RXN)
   enzyme: GMP reductase, encoded by guaC (b0104); inhibited by ATP; Km GMP 96 µM, GMP 5.5 µM, NADPH 14.7 µM, NADPH 11.1 µM, GMP 6.9 µM; kcat GMP 0.28 /s; evidence: experimental, PMID 14419794, 3275629, 21298178. Note: Extensive studies on the kinetics of the enzymatic reaction have been performed [PMID 21298178].
- nitrite + 3 NADH + 5 H+ => ammonium + 2 H2O + 3 NAD+ (EC 1.7.1.15; RXN-13854)
   enzyme: nitrite reductase - NADH dependent, encoded by nirB (b3365) + nirD (b3366); cofactors: [2Fe-2S] iron-sulfur cluster, siroheme, FAD; inhibited by NAD+, cyanide, p-chloromercuribenzoate, sulfite, hydrogen cyanide, arsenite; Km ferricyanide 100 µM, hydroxylamine 2910 µM, hydroxylamine 5300 µM, nitrite 5 µM, NADH 16 µM, nitrite 11 µM; evidence: experimental, PMID 217342, 7030314, 4146659, 217343, 4300594, 6279095, 6288003, 6297458. Note: The enzyme was initially characterized from E. coli Bn [PMID 4288493].  At low concentrations, NAD+ acts as an activator, while at high concentrations, NAD+ acts as a product inhibitor [PMID 217343].
- a nitroaromatic compound + 2 NADPH + 2 H+ => Hydroxylaminoaromatic-Compounds + 2 NADP+ + H2O (EC 1.7.1.16; R303-RXN)
   enzyme: NADPH-dependent nitroreductase, encoded by nfsA (b0851); cofactors: FMN; inhibited by betulinate (competitive), ellagic acid (competitive), dicoumarol (competitive), FMN; Km nitrofurantoin 19 µM, nifuroxime 31 µM, 2,4,6-trinitrotoluene 33 µM, 2,4,6-trinitrotoluene 29 µM, chromate 11.8 µM, nitrofurazone 5.5 µM, NADPH 11 µM; kcat N-methyl-N-picrylnitramine 85 /s, nitrofurantoin 136 /s, nifuroxime 180 /s, 2,4,6-trinitrotoluene 89 /s, 2,4,6-trinitrotoluene 56.21 /s; evidence: experimental, PMID 338576, 7011517, 8755878, 23795903, 23801116, 27986535, 29987261, 19852945. Note: The enzyme uses only NADPH and has broad electron acceptor specificity [PMID 8755878]. In contrast, [PMID 23795903] reports that NfsA can use both NADPH and NADH, and that the FMN cofactor is not absolutely required for activity. NfsA does not reduce 3-nitrotyrosine [PMID 10832075].  Catalytic properties of the enzyme with a variety of nitro substrates have been measured [PMID 27986535].  FMN inhibits the low tartrazine azoreductase activity of the enzyme [PMID 8755878].
